Pathway figure: Reproductive and Developmental Toxicity of Dioxin in Fish
Paper: Reproductive and Developmental Toxicity of Dioxin in Fish. Tisha C. King-Heiden, et al. Mol Cell Endocrinol. ;354(1-2):121-138. PMC3306500, F3
Automatic matches of the figure's words to Danio rerio gene names (unchecked): ahr2, arnt2, cyp1a, cyp1b1, cyp1c1, ahrra, ahrrb, ahr1b

Caption: As with many fish species, zebrafish have multiple copies of the key proteins, AHR and ARNT that mediate TCDD toxicity. Studies in zebrafish larvae have shown that AHR2 and ARNT1 dimers mediate gene transcription, following activation of AHR2 by TCDD, to cause developmental toxicity (see text for references).
